L-arginine biosynthesis in Bacillus cereus (strain ATCC 14579 / DSM 31 / CCUG 7414 / JCM 2152 / NBRC 15305 / NCIMB 9373 / NCTC 2599 / NRRL B-3711)

Class: Amino-acid biosynthesis

Regulator: Arginine repressor, gene argR2 (BC_4174), UniProt Q818S1
  Location: Cytoplasm
  Function: Regulates arginine biosynthesis genes.

Sub-pathway: L-ornithine and N-acetyl-L-glutamate from L-glutamate and N(2)-acetyl-L-ornithine (cyclic)
Step 1 of 1: Arginine biosynthesis bifunctional protein ArgJ, gene argJ (BC_4129), UniProt Q818W0, EC 2.3.1.35, 2.3.1.1
  N(2)-acetyl-L-ornithine + L-glutamate = N-acetyl-L-glutamate + L-ornithine [RHEA:15349]
  L-glutamate + acetyl-CoA = N-acetyl-L-glutamate + CoA + H(+) [RHEA:24292]
  Location: Cytoplasm
  Evidence for the pathway: by sequence model

Sub-pathway: N(2)-acetyl-L-ornithine from L-glutamate
Step 1 of 4: Arginine biosynthesis bifunctional protein ArgJ, gene argJ (BC_4129), UniProt Q818W0, EC 2.3.1.35, 2.3.1.1
  N(2)-acetyl-L-ornithine + L-glutamate = N-acetyl-L-glutamate + L-ornithine [RHEA:15349]
  L-glutamate + acetyl-CoA = N-acetyl-L-glutamate + CoA + H(+) [RHEA:24292]
  Location: Cytoplasm
  Function: Catalyzes two activities which are involved in the cyclic version of arginine biosynthesis: the synthesis of N-acetylglutamate from glutamate and acetyl-CoA as the acetyl donor, and of ornithine by transacetylation between N(2)-acetylornithine and glutamate.
  Evidence for the pathway: by sequence model
Step 2 of 4: Acetylglutamate kinase, gene argB (BC_4128), UniProt Q818W1, EC 2.7.2.8
  N-acetyl-L-glutamate + ATP = N-acetyl-L-glutamyl 5-phosphate + ADP [RHEA:14629]
  Location: Cytoplasm
  Function: Catalyzes the ATP-dependent phosphorylation of N-acetyl-L-glutamate.
  Evidence for the pathway: by sequence model
Step 4 of 4: Acetylornithine aminotransferase, gene argD (BC_4127), UniProt Q818W2, EC 2.6.1.11
  N(2)-acetyl-L-ornithine + 2-oxoglutarate = N-acetyl-L-glutamate 5-semialdehyde + L-glutamate [RHEA:18049]
  Cofactors: pyridoxal 5'-phosphate
  Location: Cytoplasm
  Evidence for the pathway: by sequence model

Sub-pathway: carbamoyl phosphate from bicarbonate
Step 1 of 1: Carbamoyl phosphate synthase small chain, gene carA (BC_3887), UniProt Q819S2, EC 6.3.5.5
  hydrogencarbonate + L-glutamine + 2 ATP + H2O = carbamoyl phosphate + L-glutamate + 2 ADP + phosphate + 2 H(+) [RHEA:18633]
  L-glutamine + H2O = L-glutamate + NH4(+) [RHEA:15889]
  Evidence for the pathway: by sequence model
Step 1 of 1: Carbamoyl phosphate synthase large chain, gene carB (BC_3886), UniProt Q819S3, EC 6.3.4.16, 6.3.5.5
  hydrogencarbonate + L-glutamine + 2 ATP + H2O = carbamoyl phosphate + L-glutamate + 2 ADP + phosphate + 2 H(+) [RHEA:18633]
  hydrogencarbonate + NH4(+) + 2 ATP = carbamoyl phosphate + 2 ADP + phosphate + 2 H(+) [RHEA:18029]
  Cofactors: Mg(2+), Mn(2+)
  Evidence for the pathway: by sequence model

Sub-pathway: L-arginine from L-ornithine and carbamoyl phosphate
Step 1 of 3: Ornithine carbamoyltransferase, gene argF (BC_4126), UniProt Q818W3, EC 2.1.3.3
  carbamoyl phosphate + L-ornithine = L-citrulline + phosphate + H(+) [RHEA:19513]
  Location: Cytoplasm
  Function: Reversibly catalyzes the transfer of the carbamoyl group from carbamoyl phosphate (CP) to the N(epsilon) atom of ornithine (ORN) to produce L-citrulline.
Step 2 of 3: Argininosuccinate synthase, gene argG (BC_4630), UniProt Q817C6, EC 6.3.4.5
  L-citrulline + L-aspartate + ATP = 2-(N(omega)-L-arginino)succinate + AMP + diphosphate + H(+) [RHEA:10932]
  Location: Cytoplasm
  Evidence for the pathway: by sequence model
Step 3 of 3: Argininosuccinate lyase, gene argH (BC_4629), UniProt Q817C7, EC 4.3.2.1
  2-(N(omega)-L-arginino)succinate = fumarate + L-arginine [RHEA:24020]
  Location: Cytoplasm
  Evidence for the pathway: by sequence model
